Pathway figure: Proposed metabolic model for rhizosphere soil proteins as inferred by metaproteomic data
Paper: Nitrogen Fertilizer Amendment Alter the Bacterial Community Structure in the Rhizosphere of Rice (Oryza sativa L.) and Improve Crop Yield. Jun Chen, et al. Front Microbiol. 2019;10:2623. PMC6868037, F5

Caption: Proposed metabolic model for rhizosphere soil proteins as inferred by metaproteomic data. Identification numbers [E.C.-.-.-.-.] refer to the identified proteins. Red Upward arrows indicate the up-regulated proteins and green downward arrows show the down-regulated proteins. EMP, Embden-Meyerhof pathway; TCA, tricarboxylic acid cycle; GAC, glyoxylic acid cycle.
